SKA-31
Type: synthetic organic

Targets:
KCa2.1 [KCNN1] (activator, agonist; pEC50 5.5; human; PMID 18955585)
KCa2.2 [KCNN2] (activator, agonist; pEC50 5.7; human; PMID 18955585)
KCa2.3 [KCNN3] (activator, agonist; pEC50 5.5; human; PMID 18955585)
KCa3.1 [KCNN4] (activator; pEC50 6.6; human; PMID 18955585)